sn-glycerol-3-phosphate 2-alpha-galactosyltransferase
Rhea reaction RHEA:14285

Enzyme classification: EC 2.4.1.137, sn-glycerol-3-phosphate 2-alpha-galactosyltransferase
Equation: sn-glycerol 3-phosphate + UDP-alpha-D-galactose = 2-(alpha-D-galactosyl)-sn-glycerol 3-phosphate + UDP + H(+)
Left side:
- sn-glycerol 3-phosphate [sn-glycerol 3-phosphate(2−)]: CHEBI:57597; formula C3H7O6P, charge -2; SMILES O=P([O-])([O-])OC[C@H](O)CO
- UDP-alpha-D-galactose [UDP-α-D-galactose(2−)]: CHEBI:66914; formula C15H22N2O17P2, charge -2; SMILES O=c1ccn([C@@H]2O[C@H](COP(=O)([O-])OP(=O)([O-])O[C@H]3O[C@H](CO)[C@H](O)[C@H](O)[C@H]3O)[C@@H](O)[C@H]2O)c(=O)[nH]1
Right side:
- 2-(alpha-D-galactosyl)-sn-glycerol 3-phosphate [2-(α-D-galactosyl)-sn-glycerol 3-phosphate(2−)]: CHEBI:58169; formula C9H17O11P, charge -2; SMILES O=P([O-])([O-])OC[C@@H](CO)O[C@H]1O[C@H](CO)[C@H](O)[C@H](O)[C@H]1O
- UDP [UDP(3−)]: CHEBI:58223; formula C9H11N2O12P2, charge -3; SMILES O=c1ccn([C@@H]2O[C@H](COP(=O)([O-])OP(=O)([O-])[O-])[C@@H](O)[C@H]2O)c(=O)[nH]1
- H(+) [hydron]: CHEBI:15378; formula H, charge 1; SMILES [H+]
Reaction SMILES (left to right): O=P([O-])([O-])OC[C@H](O)CO.O=C1C=CN([C@@H]2O[C@H](COP(=O)([O-])OP(=O)([O-])O[C@H]3O[C@H](CO)[C@H](O)[C@H](O)[C@H]3O)[C@@H](O)[C@H]2O)C(=O)N1>>O=P([O-])([O-])OC[C@@H](CO)O[C@H]1O[C@H](CO)[C@H](O)[C@H](O)[C@H]1O.O=C1C=CN([C@@H]2O[C@H](COP(=O)([O-])OP(=O)([O-])[O-])[C@@H](O)[C@H]2O)C(=O)N1.[H+]
Status: approved, chemically balanced.
Gene Ontology function: GO:0047221 sn-glycerol-3-phosphate 2-alpha-galactosyltransferase activity
Cross-references: MetaCyc 2.4.1.137-RXN; KEGG R00853

Literature: PMID:7083039
